A KEGG ortholog group

Pathways:
* Type I polyketide structures (map01052)

Functional classification:
* KEGG Orthology (KO) > Brite Hierarchies > Protein families: metabolism > Polyketide biosynthesis proteins
* Polyketide biosynthesis proteins > Polyketide synthase (PKS) > Modular type I PKS > cis-AT PKS > Pimaricinolide synthase

This ortholog is pimaricinolide synthase PimS1.
KEGG ortholog K19203
Symbol: pimS1

References:
* Aparicio JF et al. A complex multienzyme system encoded by five polyketide synthase genes is involved in the biosynthesis of the 26-membered polyene macrolide pimaricin in Streptomyces natalensis. Chem Biol 7:895-905 (2000) PMID:11094342
